A lipid-related gene of Drosophila melanogaster (LIPID MAPS Proteome Database).

GO function: phosphatidylcholine transporter activity (IDA)
GO process: dendrite morphogenesis (IMP); lipoprotein metabolic process (IMP); lumen formation, open tracheal system (IMP); phospholipid transport (IDA); synaptic target recognition (IMP)
GO component: endomembrane system (IDA); lipid particle (IDA)
Domains: Lipid transport protein, N-terminal; Lipid transport protein, beta-sheet shell; Vitellinogen, beta-sheet N-terminal; Vitellinogen, superhelical

Together, these records describe Mtp, Microsomal triacylglycerol transfer protein (Drosophila melanogaster).